MNXR181476: alcohol dehydrogenase [NAD(P)+]

Reaction: Eicosanal (MNXM51868) + NADPH (MNXM738702) = NADP(+) (MNXM5) + abieta-7,13-dien-18-ol (MNXM731892)
Not balanced or not checked.
Compounds:
- Eicosanal (MNXM51868; chebi:196292), C20H40O, charge 0, SMILES CCCCCCCCCCCCCCCCCCCC=O
- NADPH (MNXM738702; chebi:57783), C21H26N7O17P3, charge -4, SMILES NC(=O)C1=CN([C@@H]2O[C@H](COP(=O)([O-])OP(=O)([O-])OC[C@H]3O[C@@H](N4C=NC5=C4N=CN=C5N)[C@H](OP(=O)([O-])[O-])[C@@H]3O)[C@@H](O)[C@H]2O)C=CC1
- NADP(+) (MNXM5; chebi:58349), C21H25N7O17P3, charge -3, SMILES NC(=O)C1=CC=C[N+]([C@@H]2O[C@H](COP(=O)([O-])OP(=O)([O-])OC[C@H]3O[C@@H](N4C=NC5=C4N=CN=C5N)[C@H](OP(=O)([O-])[O-])[C@@H]3O)[C@@H](O)[C@H]2O)=C1
- abieta-7,13-dien-18-ol (MNXM731892; chebi:29510), C20H32O, charge 0, SMILES CC(C)C1=CC2=CC[C@H]3[C@](C)(CO)CCC[C@]3(C)[C@H]2CC1
EC numbers: 1.1.1.71 (alcohol dehydrogenase [NAD(P)(+)])

The same reaction in each source database:
- ModelSEED rxn36149 (alcohol dehydrogenase [NAD(P)+]; ALCOHOL-DEHYDROGENASE-NADP+-RXN.c.metaexp.CPD-7882_CPD-8691_NADP_NADPH; alcohol dehydrogenase [NAD(P)]; alcohol:NAD(P)+ oxidoreductase; aldehyde reductase (NADPH/NADH); retinal reductase): NADP + 9 H+ + Abietol = NADPH + eicosanal
